Allograft rejection
Homo sapiens pathway, WikiPathways WP2328
Classified as: allograft rejection pathway; disease pathway; adaptive immune response pathway

This pathway illustrates molecular interactions involved in the fundamental adaptive immune response for allograft destruction. This pathway was adapted in large part from KEGG. In the initial step of this diagram, antigen presenting cells (APC's), either those from the donor (direct pathway) or from the recipient (indirect pathway) activate naive t cells leading to both CD8+ and CD4+ T cell maturation. CD8+ stimulated T cells lead to apoptosis of the allograft donor cells whereas CD4+ T cells differentiate into TH1, TH2, T17, and Treg cells. Activated TH1 produces TNFA and NO and damages donor graft cells by cytotoxicity. TH2 cell activates B cells. Activated B cells lead to plasma cell formation followed by IgG antibodies and the complement cascade pathway in acute antibody-mediated rejection (AMR) and chronic AMR with C3 being the therapeutic target. Exogenous treatment with YCF inhibits C3, thus preventing AMR. Eculizumab binds to C5 which prevent C5a production and the membrane attack complex.  C3a and C35 act as potent chemotactic factors, promoting the infiltration of pro-inflammatory cells. Belatacept inhibits CD80/86 binding to CD28. Corticosteroids inhibit pro-inflammatory cytokines. Corticosteroids contribute to immune suppression such as CTLA4 which inhibits T-cell activation.

Proteins on this pathway have targeted assays available via the CPTAC Assay Portal

Interactions (the order is not curated; it follows the arrows of the diagram):
1. hsa:3105 hsa:3106 hsa:3107 hsa:3133 hsa:3134 hsa:3135 hsa:652614 (HLA-B, HLA-G, HLA-F, HLA-C, HLA-E, HLA-A, BOLA class I histocompatibility antigen) -> ko:K10784 ko:K10785 (TRBV, TRAV) (dashed line; PPrel;20;19; activation; -->)
2. hsa:3105 hsa:3106 hsa:3107 hsa:3133 hsa:3134 hsa:3135 hsa:652614 (HLA-E, HLA-G, HLA-F, HLA-B, HLA-C, HLA-A) -> TCR [nucleus] (dashed line; PPrel;32;33; activation; -->)
3. FASLG -> FAS (dashed line; PPrel;18;17; activation; -->)
4. FAS -> CASP8
5. CASP8 -> CASP3
6. hsa:941 hsa:942 (CD80, CD86) -> CD28 (dashed line; PPrel;35;36; activation; -->)
7. ABCB1 -> Calcineurin Inhibitor Nephrotoxicity (dashed line)
8. Calcineurin Inhibitor Nephrotoxicity -> Allograft Rejection (dashed line)
9. (Tacrolimus, Ciclosporin, Sirolimus) -| IL2
10. CD40LG [nucleus] -> CD40 (dashed line; PPrel;38;37; activation; -->)
11. (HLA-DRB3, HLA-DRA, HLA-DMB, HLA-DRB1, HLA-DQA2, HLA-DPA1, HLA-DOB, HLA-DRB4, HLA-DOA, HLA-DQA1, HLA-DQB1, HLA-DRB5, CD80, HLA-DMA, HLA-DPB1) -> TCR (dashed line; PPrel;10;11; activation; -->)
12. CD80 -> CD28 [nucleus] (inhibited by Belatacept, CTLA4; dashed line; PPrel;28;29; activation; -->)
13. nucleus -> nucleus
14. nucleus -> (FAS, CASP8, CASP7, CASP3, CASP9) (with PRF1, GZMB)
15. (FAS, CASP8, CASP7, CASP3, CASP9) -> Fibrosis (dashed line)
16. Fibrosis -> Allograft Rejection
17. nucleus -> cell
18. nucleus -> CD40 (with IFNG)
19. nucleus -> TH1 cell
20. nucleus -> nucleus (with (IL10, IL5, IL4))
21. nucleus -> STAT1
22. cell -> cell
23. (Daclizumab, Basiliximab) -| IL2RA [nucleus]
24. Fenofibrate -> IFNG
25. (GDNF, PDGFRA, HARS (HARS1), BHMT2, CCL19, CSNK2A2, IL21) -> IgG1
26. C5 -> C5 (inhibited by ECULIZUMAB)
27. C5 -> (C9, C8B, C6, C7, C8A)
28. (C9, C8B, C6, C7, C8A) -> MEMBRANE ATTACK COMPLEX ACTIVATION
29. MEMBRANE ATTACK COMPLEX ACTIVATION -> nucleus
30. MEMBRANE ATTACK COMPLEX ACTIVATION -> ATTACK ENDOTHELIAL CELLS
31. nucleus -> Fibrosis (dashed line)
32. CD55 -| C3 CONVERTASE
33. Y-CVF -| C3
34. C3 -> C3
35. CD40LG [nucleus] -> CD40 [nucleus] (dashed line; PPrel;38;37; activation; -->)
36. CD55 -| C5 CONVERTASE
37. TGFB1 -> FOXP3
38. (Prednisone, Methylprednisolone) -| (IL1A, IL1B)
39. C4A -> C4B + C4A
40. C4B -> C3
41. Fenofibrate -> IL17A

Also drawn, without a connecting line: hsa:3592 hsa:3593 (IL12B, IL12A); GNLY; GZMB [nucleus]; PRF1 [nucleus]; CASP7; CASP9; TNF; Nitric oxide; IL2; C1QA; BHMT2; C1QB; IL4; CXCL9; IL5; Cell adhesion molecules (CAMs); CXCL11; IL13; immunoglobulin heavy chain [nucleus]; HARS (HARS1); GDNF; IL10; C2; CXCR5; VEGFA; IL21; CSNK2A2; VIM; IL22; CCL19; IFNG; PRKCZ; TUBA1B; LRRK2; CCL21; IL8 (CXCL8); PECR; AGTR1; MICA; PDGFRA; GABPA; COL5 (COL5A1)

Genes and proteins (96): GDNF, C5, CCL19, VEGFA, MICA, BHMT2, LRRK2, PECR, PDGFRA, STAT1, IL21, CXCL11, IL2, CXCR5, GNLY, HARS1, CXCL9, CXCL13, CSNK2A2, C3, TUBA1B, CXCL12, CCL21, GABPA, AGTR1, IL1A, C4A, COL5A1, CXCL8, IFNG, VIM, ABCB1, CD28, IL13, IL4, IL12B, HLA-B, TRB, IL10, Cell adhesion molecules (CAMs), HLA-G, HLA-F, PRF1, HLA-C, FOXP3, IL22, HLA-E, GZMB, TGFB1, TNF, TRA, IL5, IL17A, IL12A, CD40LG, CD40, FAS, HLA-A, FASLG, BOLA class I histocompatibility antigen, immunoglobulin heavy chain, CTLA4, C2, C9, C8B, C6, CD55, C1QA, C1QB, C7, C8A, C4B, C1QC, CASP8, CASP7, CASP3, CASP9, PRKCZ, IL2RA, IL1B, HLA-DRB3, HLA-DRA, HLA-DMB, HLA-DRB1, HLA-DQA2, HLA-DPA1, HLA-DOB, HLA-DRB4, HLA-DOA, HLA-DQA1, HLA-DQB1, HLA-DRB5, CD80, HLA-DMA, HLA-DPB1, CD86

Metabolites: Nitric oxide, Belatacept, ECULIZUMAB, Tacrolimus, Ciclosporin, Daclizumab, Basiliximab, Prednisone, Methylprednisolone, Sirolimus, Fenofibrate

Diagram labels: Legend; Direct Donor APC; CD 8+ T cell; TT: Therapeutic Target (increase); TT: Therapeutic Target (decrease); Donor Cells; Non-Immune Phenomena; Donor Parenchymal Graft Cells; Apoptosis; Direct; Donor Cell Maturation; Naive T cell; TH1 cell; Macrophage; NEUTROPHILS/ MACRO/NK; CD 4+ T cell; Indirect; MHCII; Plasma cell; IgG Abs to; CHRONIC AMR REJECTION; ACUTE AMR REJECTION; C1 COMPLEX; Indirect Recipient APC; ALTERNATIVE COMPLEMENT PATHWAY; CLASSICAL COMPLEMENT PATHWAY; IgG3; B cell; TH2 cell; NON HLA Antibodies; Treg; peroxisome; TH17
Notes on components:
- CD28: Original kegg element: gene;29;hsa:940
- IL12B: Original kegg element: gene;41;hsa:3592 hsa:3593
- HLA-B: Original kegg element: gene;20;hsa:3105 hsa:3106 hsa:3107 hsa:3133 hsa:3134 hsa:3135 hsa:652614
- TRBV: previously: ko:K10785 ; T-cell receptor beta chain V region
- IL10: Original kegg element: gene;31;hsa:3586
- Cell adhesion molecules (CAMs): Original kegg element: map;7;path:hsa04514
- HLA-G: Original kegg element: gene;20;hsa:3105 hsa:3106 hsa:3107 hsa:3133 hsa:3134 hsa:3135 hsa:652614
- HLA-F: Original kegg element: gene;20;hsa:3105 hsa:3106 hsa:3107 hsa:3133 hsa:3134 hsa:3135 hsa:652614
- PRF1: Original kegg element: gene;22;hsa:5551
- HLA-C: Original kegg element: gene;20;hsa:3105 hsa:3106 hsa:3107 hsa:3133 hsa:3134 hsa:3135 hsa:652614
- HLA-E: Original kegg element: gene;20;hsa:3105 hsa:3106 hsa:3107 hsa:3133 hsa:3134 hsa:3135 hsa:652614
- GZMB: Original kegg element: gene;21;hsa:3002
- TNF: Original kegg element: gene;39;hsa:7124
- TRAV: Previously: ko:K10784 ; T cell receptor alpha chain V region
- IL5: Original kegg element: gene;27;hsa:3567
- IL4: Original kegg element: gene;26;hsa:3565
- IL12A: Original kegg element: gene;41;hsa:3592 hsa:3593
- IFNG: Original kegg element: gene;34;hsa:3458
- CD40LG: Original kegg element: gene;38;hsa:959
- CD40: Original kegg element: gene;37;hsa:958
- FAS: Original kegg element: gene;17;hsa:355
- HLA-A: Original kegg element: gene;20;hsa:3105 hsa:3106 hsa:3107 hsa:3133 hsa:3134 hsa:3135 hsa:652614
- FASLG: Original kegg element: gene;18;hsa:356
- BOLA class I histocompatibility antigen: Original kegg element: gene;20;hsa:3105 hsa:3106 hsa:3107 hsa:3133 hsa:3134 hsa:3135 hsa:652614
- immunoglobulin heavy chain: Previously: ko:K06856
- C1QA: update: C1QA HUMAN
- C1QC: update C1QC HUMAN
- HLA-DRB3: Original kegg element: gene;10;hsa:100133583 hsa:3108 hsa:3109 hsa:3111 hsa:3112 hsa:3113 hsa:3115 hsa:3117 hsa:3118 hsa:3119 hsa:3122 hsa:3123 hsa:3125 hsa:3126 hsa:3127
- HLA-DRA: Original kegg element: gene;10;hsa:100133583 hsa:3108 hsa:3109 hsa:3111 hsa:3112 hsa:3113 hsa:3115 hsa:3117 hsa:3118 hsa:3119 hsa:3122 hsa:3123 hsa:3125 hsa:3126 hsa:3127
- HLA-DMB: Original kegg element: gene;10;hsa:100133583 hsa:3108 hsa:3109 hsa:3111 hsa:3112 hsa:3113 hsa:3115 hsa:3117 hsa:3118 hsa:3119 hsa:3122 hsa:3123 hsa:3125 hsa:3126 hsa:3127
- HLA-DRB1: Original kegg element: gene;10;hsa:100133583 hsa:3108 hsa:3109 hsa:3111 hsa:3112 hsa:3113 hsa:3115 hsa:3117 hsa:3118 hsa:3119 hsa:3122 hsa:3123 hsa:3125 hsa:3126 hsa:3127
- HLA-DQA2: Original kegg element: gene;10;hsa:100133583 hsa:3108 hsa:3109 hsa:3111 hsa:3112 hsa:3113 hsa:3115 hsa:3117 hsa:3118 hsa:3119 hsa:3122 hsa:3123 hsa:3125 hsa:3126 hsa:3127
- HLA-DPA1: Original kegg element: gene;10;hsa:100133583 hsa:3108 hsa:3109 hsa:3111 hsa:3112 hsa:3113 hsa:3115 hsa:3117 hsa:3118 hsa:3119 hsa:3122 hsa:3123 hsa:3125 hsa:3126 hsa:3127
- HLA-DOB: Original kegg element: gene;10;hsa:100133583 hsa:3108 hsa:3109 hsa:3111 hsa:3112 hsa:3113 hsa:3115 hsa:3117 hsa:3118 hsa:3119 hsa:3122 hsa:3123 hsa:3125 hsa:3126 hsa:3127
- HLA-DRB4: Original kegg element: gene;10;hsa:100133583 hsa:3108 hsa:3109 hsa:3111 hsa:3112 hsa:3113 hsa:3115 hsa:3117 hsa:3118 hsa:3119 hsa:3122 hsa:3123 hsa:3125 hsa:3126 hsa:3127
- HLA-DOA: Original kegg element: gene;10;hsa:100133583 hsa:3108 hsa:3109 hsa:3111 hsa:3112 hsa:3113 hsa:3115 hsa:3117 hsa:3118 hsa:3119 hsa:3122 hsa:3123 hsa:3125 hsa:3126 hsa:3127
- HLA-DQA1: Original kegg element: gene;10;hsa:100133583 hsa:3108 hsa:3109 hsa:3111 hsa:3112 hsa:3113 hsa:3115 hsa:3117 hsa:3118 hsa:3119 hsa:3122 hsa:3123 hsa:3125 hsa:3126 hsa:3127
- HLA-DQB1: Original kegg element: gene;10;hsa:100133583 hsa:3108 hsa:3109 hsa:3111 hsa:3112 hsa:3113 hsa:3115 hsa:3117 hsa:3118 hsa:3119 hsa:3122 hsa:3123 hsa:3125 hsa:3126 hsa:3127
- HLA-DRB5: Original kegg element: gene;10;hsa:100133583 hsa:3108 hsa:3109 hsa:3111 hsa:3112 hsa:3113 hsa:3115 hsa:3117 hsa:3118 hsa:3119 hsa:3122 hsa:3123 hsa:3125 hsa:3126 hsa:3127
- CD80: Original kegg element: gene;28;hsa:941 hsa:942
- HLA-DMA: Original kegg element: gene;10;hsa:100133583 hsa:3108 hsa:3109 hsa:3111 hsa:3112 hsa:3113 hsa:3115 hsa:3117 hsa:3118 hsa:3119 hsa:3122 hsa:3123 hsa:3125 hsa:3126 hsa:3127
- HLA-DPB1: Original kegg element: gene;10;hsa:100133583 hsa:3108 hsa:3109 hsa:3111 hsa:3112 hsa:3113 hsa:3115 hsa:3117 hsa:3118 hsa:3119 hsa:3122 hsa:3123 hsa:3125 hsa:3126 hsa:3127
- CD28: Original kegg element: gene;36;hsa:940
- CD80: Original kegg element: gene;35;hsa:941 hsa:942
- HLA-E: Original kegg element: gene;32;hsa:3105 hsa:3106 hsa:3107 hsa:3133 hsa:3134 hsa:3135 hsa:652614
- HLA-G: Original kegg element: gene;32;hsa:3105 hsa:3106 hsa:3107 hsa:3133 hsa:3134 hsa:3135 hsa:652614
- HLA-F: Original kegg element: gene;32;hsa:3105 hsa:3106 hsa:3107 hsa:3133 hsa:3134 hsa:3135 hsa:652614
- HLA-B: Original kegg element: gene;32;hsa:3105 hsa:3106 hsa:3107 hsa:3133 hsa:3134 hsa:3135 hsa:652614
- HLA-C: Original kegg element: gene;32;hsa:3105 hsa:3106 hsa:3107 hsa:3133 hsa:3134 hsa:3135 hsa:652614
- HLA-A: Original kegg element: gene;32;hsa:3105 hsa:3106 hsa:3107 hsa:3133 hsa:3134 hsa:3135 hsa:652614
- CD86: Original kegg element: gene;35;hsa:941 hsa:942
Literature for components:
- ABCB1: PMID 19857756
- Fenofibrate: PMID 23437201
References:
- Nankivell BJ et al. (2010) Rejection of the kidney allograft. N Engl J Med. PMID 20925547
- Stegall MD et al. (2012) The role of complement in antibody-mediated rejection in kidney transplantation. Nat Rev Nephrol. PMID 23026942
- Zarkhin V et al. (2008) Characterization of intra-graft B cells during renal allograft rejection. Kidney Int. PMID 18547992
- Naesens M et al. (2009) Balancing efficacy and toxicity of kidney transplant immunosuppression. Transplant Proc. PMID 19857756
- Satterwhite T et al. (2003) Increased expression of cytotoxic effector molecules: different interpretations for steroid-based and steroid-free immunosuppression. Pediatr Transplant. PMID 12581329
- Roedder S et al. (2013) Significance and suppression of redundant IL17 responses in acute allograft rejection by bioinformatics based drug repositioning of fenofibrate. PLoS One. PMID 23437201
- Heeger PS et al. (2012) Transplant immunology for non-immunologist. Mt Sinai J Med. PMID 22678861
- Dragun D et al. (2012) Role of non-HLA antibodies in organ transplantation. Curr Opin Organ Transplant. PMID 22790079
- Sigdel TK et al. (2012) Non-HLA antibodies to immunogenic epitopes predict the evolution of chronic renal allograft injury. J Am Soc Nephrol. PMID 22302197